Rps6kb1 (ribosomal protein S6 kinase B1)
Bos taurus, PhosphoSitePlus kinase-substrate dataset

Notation: residue and position, then seven residues on each side, with modifiable residues in lower case

Substrates (1):
- PFKFB2 (6-phosphofructo-2-kinase/fructose-2,6-biphosphatase 2): S484 IRRPRNYsVGSRPLQ (in vitro, rat kinase); S467 PVRMRRNsFTPLSSS (in vitro, rat kinase)
